Subunit: GOT1
Organism: Homo sapiens

Complexes listed under this subunit:
GOT1 x4 [PDB; PDB:3ii0, PDB:8z0e, PDB:6dnd, PDB:6lig, PDB:6dna]